Arnt (MGI:MGI:88071)
GO-CAM causal activity model. Organism: Mus musculus.

Annotated activities:
- Arnt has DNA-binding transcription factor activity [author statement supported by traceable reference: PMID 11025203]
- Arnt has RNA polymerase II cis-regulatory region sequence-specific DNA binding [genetic interaction: PMID 9113979]
- Arnt has cis-regulatory region sequence-specific DNA binding [sequence orthology: PMID 23275542]
- Arnt acts causally upstream of or within positive regulation of transcription by RNA polymerase II (input Epo) [genetic interaction: PMID 9000051, PMID 9113979]
- Arnt acts causally upstream of or within embryonic placenta development (results in development of extraembryonic component) [mutant phenotype: PMID 16287860]
- Arnt acts causally upstream of or within positive regulation of DNA-templated transcription [direct assay: PMID 15363889]
- Arnt acts causally upstream of or within cell differentiation [mutant phenotype: PMID 16287860]
- Arnt acts causally upstream of or within response to toxic substance [author statement supported by traceable reference: PMID 11025203]
- Arnt acts causally upstream of or within positive regulation of transcription by RNA polymerase II (input Vegfa) [genetic interaction: PMID 9113979]
- Arnt acts causally upstream of or within response to hypoxia [direct assay: PMID 8702901]
- Arnt has protein binding; input Hif1a; occurs in islets of Langerhans [physical interaction: PMID 20440072]
- Arnt has protein binding; input Hif1a [physical interaction: PMID 26245371]
- Arnt has protein binding [physical interaction: PMID 9113979]
- Arnt has protein binding; input Epas1 [physical interaction: PMID 26245371]
- Arnt has protein binding; input Sim2 [physical interaction: PMID 11782478]
- Arnt has protein binding; input Npas1 [physical interaction: PMID 27782878]
- Arnt has protein binding; input Ahr [physical interaction: PMID 27782878]
Other statements:
- Arnt (contributes to nuclear receptor activity) [mutant phenotype: PMID 11043581]
- Arnt (located in cytoplasm) [direct assay: PMID 11074397]
- Arnt (located in nucleus) [sequence orthology: PMID 11074397]
- Arnt (part of transcription regulator complex) [direct assay: PMID 9000051]